somatic
Organism: Homo sapiens
Source: CancerGeneCensus, flag

Members (707):
- A1CF, ABI1, ABL1, ABL2, ACKR3, ACSL3, ACSL6, ACVR1, ACVR1B, ACVR2A, AFDN, AFF1, AFF3, AFF4, AKAP9, AKT1, AKT2, AKT3, ALDH2, ALK, AMER1, ANK1, APC, AR, ARAF, ARHGAP26, ARHGAP35, ARHGAP5, ARHGEF10, ARHGEF10L, ARHGEF12, ARID1A, ARID1B, ARID2, ARNT, ASPM, ASPSCR1, ASXL1, ASXL2, ATF1, ATIC, ATM, ATP1A1, ATP2B3, ATR, ATRX, AXIN1, AXIN2, B2M, BAP1
- BARD1, BAX, BAZ1A, BCL10, BCL11A, BCL11B, BCL2, BCL2L12, BCL3, BCL6, BCL7A, BCL9, BCL9L, BCLAF1, BCOR, BCORL1, BCR, BIRC3, BIRC6, BMP5, BRAF, BRCA1, BRCA2, BRD3, BRD4, BTG1, BTG2, BTK, CACNA1D, CALR, CAMTA1, CANT1, CARD11, CARS1, CASP3, CASP8, CASP9, CBFA2T3, CBFB, CBL, CBLB, CBLC, CCDC6, CCNB1IP1, CCNC, CCND1, CCND2, CCND3, CCNE1, CCR4
- CCR7, CD209, CD274, CD28, CD74, CD79A, CD79B, CDC73, CDH1, CDH10, CDH11, CDH17, CDK12, CDK6, CDKN1A, CDKN1B, CDKN2A, CDKN2C, CDX2, CEBPA, CEP43, CEP89, CHCHD7, CHD2, CHD4, CHIC2, CHST11, CIC, CIITA, CLIP1, CLP1, CLTC, CLTCL1, CNBD1, CNBP, CNOT3, CNTNAP2, CNTRL, COL1A1, COL2A1, COL3A1, COX6C, CPEB3, CREB1, CREB3L1, CREB3L2, CREBBP, CRLF2, CRNKL1, CRTC1
- CRTC3, CSF1R, CSF3R, CSMD3, CTCF, CTNNA1, CTNNA2, CTNNB1, CTNND1, CTNND2, CUL3, CUX1, CXCR4, CYLD, CYP2C8, CYSLTR2, DAXX, DCAF12L2, DCC, DCTN1, DDIT3, DDR2, DDX10, DDX3X, DDX5, DDX6, DEK, DGCR8, DICER1, DNAJB1, DNM2, DNMT3A, DROSHA, EBF1, ECT2L, EED, EGFR, EIF1AX, EIF3E, EIF4A2, ELF3, ELF4, ELK4, ELL, ELN, EML4, EP300, EPAS1, EPHA3, EPHA7
- EPS15, ERBB2, ERBB3, ERBB4, ERC1, ERG, ESR1, ETNK1, ETV1, ETV4, ETV5, ETV6, EWSR1, EZH2, EZR, FADD, FAM131B, FAM135B, FAM47C, FAS, FAT1, FAT3, FAT4, FBLN2, FBXO11, FBXW7, FCGR2B, FCRL4, FES, FEV, FGFR1, FGFR2, FGFR3, FGFR4, FHIT, FIP1L1, FKBP9, FLI1, FLNA, FLT3, FLT4, FNBP1, FOXA1, FOXL2, FOXO1, FOXO3, FOXO4, FOXP1, FOXR1, FSTL3
- FUBP1, FUS, GAS7, GATA1, GATA2, GATA3, GLI1, GMPS, GNA11, GNAQ, GNAS, GOLGA5, GOLPH3, GOPC, GPC5, GPHN, GRIN2A, GRM3, GSK3B, GTF2I, H3-3A, H3C11, H4C4, HERPUD1, HEY1, HGF, HIF1A, HIP1, HLA-A, HLF, HMGA1, HMGA2, HMGN2P46, HNF1A, HNRNPA2B1, HOOK3, HOXA11, HOXA13, HOXA9, HOXC11, HOXC13, HOXD11, HOXD13, HRAS, HSP90AA1, HSP90AB1, ID3, IDH1, IDH2, IGF2BP2
- IKBKB, IKZF1, IKZF3, IL2, IL21R, IL6ST, IL7R, IRF4, IRS4, ISX, ITGAV, ITK, JAK1, JAK2, JAK3, JAZF1, JUN, KAT6A, KAT6B, KAT7, KCNJ5, KDM5A, KDM5C, KDM6A, KDR, KDSR, KEAP1, KIAA1549, KIF5B, KIT, KLF4, KLF6, KLK2, KMT2A, KMT2C, KMT2D, KNL1, KNSTRN, KRAS, KTN1, LARP4B, LASP1, LATS1, LATS2, LCK, LCP1, LEF1, LEPROTL1, LHFPL6, LIFR
- LMNA, LMO1, LMO2, LPP, LRIG3, LRP1B, LSM14A, LYL1, LYN, LZTR1, MACC1, MAF, MAFB, MALT1, MAML2, MAP2K1, MAP2K2, MAP2K4, MAP3K1, MAP3K13, MAPK1, MAX, MB21D2, MDM2, MDM4, MDS2, MECOM, MED12, MEN1, MET, MGMT, MITF, MLF1, MLH1, MLLT1, MLLT10, MLLT11, MLLT3, MLLT6, MN1, MNX1, MPL, MRTFA, MSH2, MSH6, MSI2, MSN, MTCP1, MTOR, MUC1
- MUC16, MUC4, MUC6, MYB, MYC, MYCL, MYCN, MYD88, MYH11, MYH9, MYO5A, MYOD1, N4BP2, NAB2, NACA, NBEA, NCKIPSD, NCOA1, NCOA2, NCOA4, NCOR1, NCOR2, NDRG1, NF1, NF2, NFATC2, NFE2L2, NFIB, NFKB2, NFKBIE, NIN, NKX2-1, NONO, NOTCH1, NOTCH2, NPM1, NR2F2, NR4A3, NRAS, NRG1, NSD1, NSD2, NSD3, NT5C2, NTRK1, NTRK2, NTRK3, NUMA1, NUP214, NUP98
- NUTM1, NUTM2B, NUTM2D, OLIG2, OMD, P2RY8, PABPC1, PAFAH1B2, PATZ1, PAX3, PAX5, PAX7, PAX8, PBRM1, PBX1, PCBP1, PCM1, PDCD1LG2, PDE4DIP, PDGFB, PDGFRA, PDGFRB, PER1, PHF6, PHOX2B, PICALM, PIERCE2, PIK3CA, PIK3CB, PIK3R1, PIK3R2, PIK3R3, PIM1, PLAG1, PLCG1, PLEC, PML, POLD1, POLE, POLG, POLQ, POLR2A, POT1, POU2AF1, POU5F1, PPARG, PPFIBP1, PPM1D, PPP2R1A, PPP6C
- PRCC, PRDM1, PRDM16, PRDM2, PREX2, PRKACA, PRKAR1A, PRKCB, PRKD1, PRPF40B, PRRX1, PSIP1, PTCH1, PTEN, PTK6, PTPN11, PTPN13, PTPN6, PTPRB, PTPRC, PTPRD, PTPRK, PTPRT, PWWP2A, QKI, RABEP1, RAC1, RAD17, RAD21, RAD50, RAD51, RAD51B, RAF1, RALGDS, RANBP2, RAP1B, RAP1GDS1, RARA, RASA1, RB1, RBM10, RBM15, REL, RET, RFWD3, RGPD3, RGS7, RHOA, RHOH, RICTOR
- RMI2, RNF213, RNF43, ROBO2, ROCK1, ROS1, RPL10, RPL22, RPL5, RPN1, RRAS2, RSPO2, RSPO3, RUNX1, RUNX1T1, RXRA, S100A7, SALL4, SDC4, SDHA, SEPTIN5, SEPTIN6, SEPTIN9, SET, SETBP1, SETD1B, SETD2, SETDB1, SF3B1, SFPQ, SFRP4, SGK1, SH2B3, SH3GL1, SHTN1, SIRPA, SIX1, SIX2, SKI, SLC34A2, SLC45A3, SMAD2, SMAD3, SMAD4, SMARCA4, SMARCB1, SMARCD1, SMC1A, SMO, SND1
- SNX29, SOCS1, SOS1, SOX2, SOX21, SPECC1, SPEN, SPOP, SRC, SRGAP3, SRSF2, SRSF3, SS18, SS18L1, SSX1, SSX2, SSX4, STAG1, STAG2, STAT3, STAT5B, STAT6, STIL, STK11, STRN, SUB1, SUFU, SUZ12, SYK, TAF15, TAL1, TAL2, TBL1XR1, TBX3, TCEA1, TCF12, TCF3, TCF7L2, TCL1A, TEC, TENT5C, TERT, TET1, TET2, TFE3, TFEB, TFG, TFPT, TFRC, TGFBR2
- THRAP3, TLX1, TLX3, TMPRSS2, TMSB4X, TNC, TNFAIP3, TNFRSF14, TNFRSF17, TNRC18, TOP1, TP53, TP63, TPM3, TPM4, TPR, TRA, TRAF7, TRB, TRIM24, TRIM27, TRIM33, TRIP11, TRRAP, TSC1, TSC2, TSHR, U2AF1, UBR5, USP44, USP6, USP8, USP9X, VAV1, VHL, VTI1A, WDCP, WIF1, WNK2, WT1, WWTR1, XPO1, YAP1, YWHAE, ZBTB16, ZCCHC8, ZEB1, ZFHX3, ZMYM2, ZMYM3
- ZNF331, ZNF384, ZNF429, ZNF479, ZNF521, ZNRF3, ZRSR2